Coenzyme A biosynthesis in Salmonella dublin (strain CT_02021853)

Class: Cofactor biosynthesis

Sub-pathway: CoA from (R)-pantothenate
Step 1 of 5: Pantothenate kinase, gene coaA (SeD_A4547), UniProt B5FPY5, EC 2.7.1.33
  (R)-pantothenate + ATP = (R)-4'-phosphopantothenate + ADP + H(+) [RHEA:16373]
  Location: Cytoplasm
  Evidence for the pathway: by sequence model
Step 4 of 5: Phosphopantetheine adenylyltransferase, gene coaD (SeD_A4112), UniProt B5FM58, EC 2.7.7.3
  (R)-4'-phosphopantetheine + ATP + H(+) = 3'-dephospho-CoA + diphosphate [RHEA:19801]
  Cofactors: Mg(2+)
  Location: Cytoplasm
  Function: Reversibly transfers an adenylyl group from ATP to 4'-phosphopantetheine, yielding dephospho-CoA (dPCoA) and pyrophosphate.
  Evidence for the pathway: by sequence model
